LRG1: pathway-derived functional interactions
Reactome functional interaction network. Organism: Homo sapiens.

LRG1 is acted on by [expression control] EP300, FOS, HDAC2, STAT3.